# 3-oxoisoapionate-4-phosphate transcarboxylase/hydrolase
EC 3.7.1.28
Class: Hydrolases > Acting on carbon-carbon bonds > In ketonic substances
Systematic name: 3-oxoisoapionate-4-phosphate transcarboxylase/glycolylhydrolase (3-phospho-D-glycerate-forming)
Also called: oiaT (gene name)

Reaction
* 3-oxoisoapionate 4-phosphate + H2O = glycolate + 3-phospho-D-glycerate

Reactions in KEGG
* 3-Oxoisoapionate 4-phosphate + H2O <=> Glycolate + 3-Phospho-D-glycerate (R12802)

Substrates
* 3-oxoisoapionate 4-phosphate; H2O

Products
* glycolate; 3-phospho-D-glycerate

Comment
* The enzyme, which belongs to the RuBisCO-like-protein (RLP) superfamily, has been characterized from several bacterial species. It participates in the degradation of D-apionate. The reaction is initiated by decarboxylation to generate a stabilized enediolate intermediate, with the sequestered CO2 carboxylating the adjacent enediolate carbon atom. The resulting 3-ketose-1-phosphate intermediate is hydrolysed, as in the authentic RuBisCO-catalysed reaction, to generate glycolate and 3-phospho-D-glycerate. Stereospecificity of 3-oxoisoapionate 4-phosphate has not been determined.

Orthologs
* 3-oxoisoapionate-4-phosphate transcarboxylase/hydrolase (oiaT, K01559)

History
* EC 3.7.1.28 created 2021

References
* Carter MS et al. Functional assignment of multiple catabolic pathways for D-apiose. Nat Chem Biol 14:696-705 (2018) PMID:29867142
